Pathway figure: CFTR-NHERF2-LPA2 Complex in the Airway and Gut Epithelia.
Paper: CFTR-NHERF2-LPA2 Complex in the Airway and Gut Epithelia. Weiqiang Zhang, et al. Int J Mol Sci. 2017 Sep;18(9):1896. PMC5618545, F2
Text mining of the figure suggests these Homo sapiens genes: LPAR2, ADCY4, ADCY10, CFTR, ADCY8, ADCY9, ADCY1, ADCY7, ADCY6, ADCY3, ADCY5, ADCY2

Caption: Once residing at the plasma membrane, the cystic fibrosis transmembrane conductance regulator (CFTR) forms a complex with Na+/H+ exchanger regulatory factor 2 (NHERF2) and lysophosphatidic acid receptor 2 (LPA2), which couples the LPA2-mediated signaling with CFTR channel activity in a compartmentalized manner. Upon activation of LPA2, adenylyl cyclase (AC) is inhibited through Gipathway, leading to a decreased cAMP level in proximity to CFTR and consequently inhibiting CFTR channel function. For clarity, only the major signaling molecules involved in this macromolecular complex are depicted here.
